TBCC: innate immunity interactions
Curated in InnateDB. Organism: Homo sapiens.

- APP interacts with TBCC (physical association). protein array, PMID 21832049